Zdhhc15, zinc finger, DHHC domain containing 15 (Mus musculus)

Lipid-related gene in the LIPID MAPS Proteome Database (LMP002936). Gene ID 108672. UniProt Q8BGJ0.

Synonyms: 6030457O13Rik
Alternate names: palmitoyltransferase ZDHHC15; DHHC-15; zinc finger DHHC domain-containing protein 15
Map Location: X D X
EC Number: 2.3.1.225
Catalytic Activity: Palmitoyl-CoA + [protein]-L-cysteine = [protein]-S-palmitoyl-L-cysteine + CoA.
Enzyme Regulation: Inhibited by 2-bromopalmitate. {ECO:0000269 PubMed:15603741}.
Function: Palmitoyltransferase specific for GAP43 and DLG4/PSD95. {ECO:0000269 PubMed:15603741}.
Ptm: Autopalmitoylated.
Similarity: Belongs to the DHHC palmitoyltransferase family. {ECO:0000305}.
Similarity: Contains 1 DHHC-type zinc finger. {ECO:0000255 PROSITE-ProRule:PRU00067}.
Subcellular Location: Membrane {ECO:0000305}; Multi-pass membrane protein {ECO:0000305}.
Tissue Specificity: Expressed mainly in brain. {ECO:0000269 PubMed:15603741}.
GO function: palmitoyltransferase activity (IDA); protein-cysteine S-palmitoyltransferase activity (IEA); zinc ion binding (IEA)
GO process: establishment of protein localization (IDA); protein palmitoylation (IDA); synaptic vesicle maturation (IMP)
GO component: extracellular vesicular exosome (IEA); Golgi apparatus (IEA); integral component of membrane (IEA)
Domains: Zinc finger, DHHC-type, palmitoyltransferase